Tyrosine metabolism in Crypthecodinium cohnii
Subsystem of Berzins2022 - Crypthecodinium cohnii medium scale model (BioModels MODEL2112300001), a genome-scale metabolic model of Crypthecodinium cohnii. It holds 5 reactions.

1. Fumarylacetoacetase, EC 3.7.1.2
   Acetoacetate + Fumarate ⇌ H2O + 4-Fumarylacetoacetate  (mitochondrion)
   Note: Included by getKEGGModelForOrganism (using HMMs)

2. Tyrosine transaminase, EC 2.6.1.1, 2.6.1.5, 2.6.1.9, 2.6.1.57
   2-Oxoglutarate + L-Tyrosine ⇌ L-Glutamate + 3-(4-Hydroxyphenyl)pyruvate  (cytoplasm)
   Note: Included by getKEGGModelForOrganism (using HMMs)

3. S-Adenosyl-L-methionine:catechol O-methyltransferase, EC 2.1.1.6
   S-Adenosyl-L-methionine + L-Noradrenaline ⇌ S-Adenosyl-L-homocysteine + L-Normetanephrine  (cytoplasm)
   Note: Included by getKEGGModelForOrganism (using HMMs)

4. Dopamine:amet O-methyltransferase, EC 2.1.1.6
   S-Adenosyl-L-methionine + Dopamine ⇌ S-Adenosyl-L-homocysteine + 3-Methoxytyramine  (cytoplasm)
   Note: Included by getKEGGModelForOrganism (using HMMs)

5. L-Tyrosine,tetrahydrobiopterin:oxygen oxidoreductase (3-hydroxylating), EC 1.14.16.2
   Oxygen + L-Tyrosine + Tetrahydrobiopterin ⇌ H2O + Dihydrobiopterin + 3,4-Dihydroxy-L-phenylalanine  (cytoplasm)
   Note: Included by getKEGGModelForOrganism (using HMMs)